MNXR195851: reaction in the MetaNetX namespace

Reaction: (2E,4Z)-3,8,8,8-tetrachloro-7-(4-chlorophenyl)-2-hydroxy-6-oxo-octa-2,4-dienoate (MNXM1370690) = 4-chlorobenzoate (MNXM1459)
Not balanced or not checked.
Compounds:
- (2E,4Z)-3,8,8,8-tetrachloro-7-(4-chlorophenyl)-2-hydroxy-6-oxo-octa-2,4-dienoate (MNXM1370690; chebi:29000), C14H8Cl5O4, charge -1, SMILES O=C([O-])/C(O)=C(Cl)/C=C\C(=O)C(C1=CC=C(Cl)C=C1)C(Cl)(Cl)Cl
- 4-chlorobenzoate (MNXM1459; chebi:17861), C7H4ClO2, charge -1, SMILES O=C([O-])C1=CC=C(Cl)C=C1

The same reaction in each source database:
- KEGG R05472: 6-Oxo-2-hydroxy-7-(4'-chlorophenyl)-3,8,8,8-tetrachloroocta-2E,4E-dienoate <=> 4-Chlorobenzoate
